3-oxocholan-24-oic acid
Rattus norvegicus, Comparative Toxicogenomics Database, MeSH C046230

Interactions in context:
- [CYP2C11 protein results in increased metabolism of Lithocholic Acid] which results in increased chemical synthesis of 3-oxocholan-24-oic acid (PMID 18039809)
- [CYP3A2 protein results in increased metabolism of Lithocholic Acid] which results in increased chemical synthesis of 3-oxocholan-24-oic acid (PMID 18039809)
- [CYP3A23-3A1 protein results in increased metabolism of Lithocholic Acid] which results in increased chemical synthesis of 3-oxocholan-24-oic acid (PMID 18039809)
